dnaaf6 (ZFIN:ZDB-GENE-040722-2)
Organism: Danio rerio
Type: Gene Ontology causal activity model

Annotated activities:
- dnaaf6 acts causally upstream of or within axonemal dynein complex assembly [PMID 28176794]